Reaction: UDP (MNXM1102128) + 1-16:0-2-18:2-digalactosyldiacylglycerol (MNXM13868) = UDP-alpha-D-galactose (MNXM1104754) + 1-18:2-2-16:1-monogalactosyldiacylglycerol (MNXM6593)
Not balanced or not checked.

The same reaction in each source database:
- ModelSEED: UDP-galactose + 2 H+ + 1-(9Z,12Z-octadecadienoyl)-2-(7Z-hexadecenoyl)-3-O-beta-D-galactosyl-sn-glycerol = UDP + 1-16:0-2-18:2-digalactosyldiacylglycerol

Names: Digalactosyldiacylglycerol synthase; RXN-1225.c.chlamyexp.CPD-8075_CPD-8163; digalactosyldiacylglycerol synthase
EC numbers: 2.4.1.241 (digalactosyldiacylglycerol synthase)
Source identifiers: ModelSEED rxn38942
MetaNetX MNXR182632
